# Lanosol
KEGG compound C17098
Also called: 2,3-Dibromo-4,5-dihydroxybenzyl alcohol

Properties
  Formula: C7H6Br2O3
  Exact mass: 295.8684
  Mol weight: 297.93

Cross-references
  CAS: 4950-06-5
  PubChem: 96023571
  ChEBI: 80924
  KNApSAcK: C00043652
  J-GLOBAL: J80.929B
